Organism: Saccharomyces cerevisiae S288C
Source: Saccharomyces Genome Database

Activated targets (2):
- PHO89 (YBR296C), Pho89p: reverse transcription polymerase chain reaction, cellular response to alkaline pH; Western blot, cellular response to alkaline pH; cellular response to alkaline pH
- FLO11 (YIR019C), Flo11p: Northern assay

Repressed targets (2):
- TIS11 (YLR136C), Tis11p: Northern assay, mitotic cell cycle
- FIT3 (YOR383C), Fit3p: Northern assay, mitotic cell cycle

Regulator: RIM101
Regulator gene: YHL027W, alkaline-responsive transcriptional regulator RIM101
